2,7-dihydroxy-5-methyl-1-naphthoate (cpd34479) in ModelSEED biochemistry

formula C12H9O4, charge -1, mass 217.201; SMILES Cc1cc(O)cc2c(C(=O)[O-])c(O)ccc12; InChIKey BLBGRTHACSTGEL-UHFFFAOYSA-M

Synonyms: 2,7-dihydroxy-5-methyl-1-naphthoic acid

MetaCyc CPD-16518; ChEBI 78281

Formed in:
- O2 + 2 H+ + 2 Reduced-ferredoxins + 2-hydroxy-5-methyl-1-naphthoate <=> H2O + 2 Oxidized-ferredoxins + 2,7-dihydroxy-5-methyl-1-naphthoate (rxn43700, EC 1.14.15.31)
- O2 + 2 H+ + 2-hydroxy-5-methyl-1-naphthoate + 2 reduced [2Fe-2S]-[ferredoxin] <=> H2O + 2,7-dihydroxy-5-methyl-1-naphthoate + 2 oxidized [2Fe-2S]-[ferredoxin] (rxn51612)
Consumed in:
- S-Adenosyl-L-methionine + 2,7-dihydroxy-5-methyl-1-naphthoate <=> S-Adenosyl-homocysteine + H+ + 2-hydroxy-7-methoxy-5-methyl-1-naphthoate (rxn44651, EC 2.1.1.303)